Pathway: UMP biosynthesis via de novo pathway
Organism: Salmonella schwarzengrund (strain CVM19633)

Class: Pyrimidine metabolism

Sub-pathway: (S)-dihydroorotate from bicarbonate
Step 2 of 3: Aspartate carbamoyltransferase catalytic subunit, gene pyrB (SeSA_A4713), UniProt B4TT83, EC 2.1.3.2
  carbamoyl phosphate + L-aspartate = N-carbamoyl-L-aspartate + phosphate + H(+) [RHEA:20013]
  Evidence for the pathway: by sequence model
Step 3 of 3: Dihydroorotase, gene pyrC (SeSA_A1231), UniProt B4TSS5, EC 3.5.2.3
  (S)-dihydroorotate + H2O = N-carbamoyl-L-aspartate + H(+) [RHEA:24296]
  Cofactors: Zn(2+)
  Function: Catalyzes the reversible cyclization of carbamoyl aspartate to dihydroorotate.
  Evidence for the pathway: by sequence model

Sub-pathway: orotate from (S)-dihydroorotate (quinone route)
Step 1 of 1: Dihydroorotate dehydrogenase (quinone), gene pyrD (SeSA_A1120), UniProt B4TRW8, EC 1.3.5.2
  (S)-dihydroorotate + a quinone = orotate + a quinol [RHEA:30187]
  Cofactors: FMN
  Location: Cell membrane; Peripheral membrane protein
  Function: Catalyzes the conversion of dihydroorotate to orotate with quinone as electron acceptor.
  Evidence for the pathway: by sequence model

Sub-pathway: UMP from orotate
Step 1 of 2: Orotate phosphoribosyltransferase, gene pyrE (SeSA_A3932), UniProt B4TZY3, EC 2.4.2.10
  orotidine 5'-phosphate + diphosphate = orotate + 5-phospho-alpha-D-ribose 1-diphosphate [RHEA:10380]
  Cofactors: Mg(2+)
  Function: Catalyzes the transfer of a ribosyl phosphate group from 5-phosphoribose 1-diphosphate to orotate, leading to the formation of orotidine monophosphate (OMP).
  Evidence for the pathway: by sequence model
